A KEGG ortholog group

[Reactions catalysed]
- Anthraniloyl-CoA + 2 Malonyl-CoA <=> 2-Methylquinolin-4-ol + 3 CO2 + 3 CoA (R12049)

[Pathways]
- Biosynthesis of various antibiotics (map00998)
- Metabolic pathways (map01100)
- Biosynthesis of secondary metabolites (map01110)

[Modules]
- Aurachin biosynthesis, anthranilate => aurachin A (M00848)

The ortholog described above: PKS ketosynthase (KS/KS alpha)
KEGG ortholog K14245
Symbol: auaC
EC: 2.3.1.-

[Cross-references]
- COG: COG0304
- UniProt: P43678 Q3S8R4

[References]
- Pistorius D et al. Unprecedented anthranilate priming involving two enzymes of the acyl adenylating superfamily in aurachin biosynthesis. J Am Chem Soc 133:12362-5 (2011) doi:10.1021/ja203653w
- Sandmann A et al. A Type II polyketide synthase from the gram-negative Bacterium Stigmatella aurantiaca is involved in Aurachin alkaloid biosynthesis. Angew Chem Int Ed Engl 46:2712-6 (2007) doi:10.1002/anie.200603513
